Organism: Homo sapiens

Complexes listed under this subunit:
[this subunit] x2 [PDB; PDB:2ask, PDB:2gyr]

Subunit: ARTN